Possible Homo sapiens genes, matched automatically to the figure's text: FGF23, FGFR1, ACE2, ACE, SKI, TRPC6, TBP

Caption: Crosstalk between RAAS and FGF-23 pathways. A new schema of hemodynamic regulation suggests actions of Ang II to stimulate FGF-23 in bone (afferent limb), leading to additive renal effects with Ang II (efferent limb) to increase blood pressure and cardiomegaly. In this model, FGF-23 effects are mediated by activation of FGFR/α-Klotho complexes, whereas Ang II activates AT1 receptors in renal tubules to enhance sodium transport, and to suppress α-Klotho. The resulting positive sodium balance leads to increased blood pressure and the reduced levels of soluble Klotho (s-Kl) may enhance cardiotoxicity through s-Kl-dependent TRPC6 cardiac effects. In contrast, FGF-23 suppresses, whereas Ang II stimulates Ace2, making degradation of Ang II and formation of Ang 1–7 a possible point of differential control. FGF-23 also suppresses 1,25(OH)2D synthesis, an effect predicted to increase renin production by the kidney. This novel feed-forward endocrine pathway may contribute to the association between elevated FGF-23 and adverse cardiovascular outcomes. In addition, Ang II upregulates FGF-23 and α-Klotho expression the heart and macrophages to possible reconstitute FGFR/α-Klotho signaling leading to paracrine effects of FGF-23 to induce cardiac hypertrophy and stimulate inflammation.
Paper: Cardiovascular Interactions between Fibroblast Growth Factor-23 and Angiotensin II. Min Pi, et al. Sci Rep. 2018;8:12398. PMC6098163, Figure 6
Pathway figure: Crosstalk between RAAS and FGF-23 pathways
